Organism: Geobacter metallireducens (strain ATCC 53774 / DSM 7210 / GS-15)

Member: Glycogen synthase 1, gene glgA1 (Gmet_0707), UniProt Q39XS5, EC 2.4.1.21
  [(1->4)-alpha-D-glucosyl](n) + ADP-alpha-D-glucose = [(1->4)-alpha-D-glucosyl](n+1) + ADP + H(+) [RHEA:18189]
  Function: Synthesizes alpha-1,4-glucan chains using ADP-glucose.
  Evidence for the pathway: by sequence model
Member: Glycogen synthase 2, gene glgA2 (Gmet_3175), UniProt Q39QT6, EC 2.4.1.21
  [(1->4)-alpha-D-glucosyl](n) + ADP-alpha-D-glucose = [(1->4)-alpha-D-glucosyl](n+1) + ADP + H(+) [RHEA:18189]
  Evidence for the pathway: by sequence model
Member: Glucose-1-phosphate adenylyltransferase, gene glgC (Gmet_2768), UniProt Q39RY8, EC 2.7.7.27
  alpha-D-glucose 1-phosphate + ATP + H(+) = ADP-alpha-D-glucose + diphosphate [RHEA:12120]
  Evidence for the pathway: by sequence model

Pathway: glycogen biosynthesis (glycan biosynthesis) in Geobacter metallireducens (strain ATCC 53774 / DSM 7210 / GS-15).
